Emc2 (MGI:MGI:1913986)
Organism: Mus musculus
Type: Gene Ontology causal activity model

Other statements:
- Emc2 (located in mitochondrion) [high throughput direct assay: PMID 18614015]